Plasmodium falciparum chromatin landscape

Organism: Plasmodium falciparum 3D7
Source: Malaria Parasite Metabolic Pathways (MPMP)

Category: Genetic Information Processing > Histones and their modifications

Proteins in the map:
- Alba: PF3D7_0216200 (alba domain-containing protein, putative)
- GCN5 (EC 2.3.1.48): PF3D7_0823300 (histone acetyltransferase GCN5)
- HDAC: PF3D7_0711400 (histone deacetylase complex subunit SAP18, putative)
- HDAC (EC 3.5.1.98): PF3D7_0925700 (histone deacetylase 1); PF3D7_1008000 (histone deacetylase 2)
- histone acetyltransferase GCN5 (EC 2.3.1.48): PF3D7_0823300; PF3D7_1323300 (acetyltransferase, GNAT family, putative)
- histone deacetylase HDAC (EC 2.3.1.48): PF3D7_0416400 (histone acetyltransferase, putative)
- histone deacetylase HDAC (EC 3.5.1.98): PF3D7_0925700 (histone deacetylase 1); PF3D7_1472200 (histone deacetylase, putative)
- HP1 heterochromatin protein 1: PF3D7_1220900 (heterochromatin protein 1)
- KDM (EC 1.14.11.27): PF3D7_1211600 (lysine-specific histone demethylase 1, putative)
- KMT: PF3D7_0205200 (morn repeat protein, putative)
- lysine methyltransferase KMT (EC 2.1.1.43): PF3D7_0403900 (SET domain protein, putative); PF3D7_0508100 (SET domain protein, putative); PF3D7_0629700 (SET domain protein, putative); PF3D7_0827800 (SET domain protein, putative); PF3D7_0910000 (histone-lysine n-methyltransferase set4); PF3D7_1115200 (histone-lysine n-methyltransferase set7); PF3D7_1214200 (histone-lysine n-methyltransferase SET5); PF3D7_1322100 (set domain-containing protein 2); PF3D7_1355300 (histone-lysine N-methyltransferase, putative)
- MYST (EC 2.3.1.48): PF3D7_1118600 (histone acetyltransferase)
- SET10 (EC 2.1.1.43): PF3D7_1221000 (histone-lysine N-methyltransferase, H3 lysine-4 specific)
- SIP2: PF3D7_0604100 (SPE2-interacting protein transcription factor with AP2 domain(s))
- Sir2 HADAC (EC 3.5.1.98): PF3D7_1451400 (transcriptional regulatory protein sir2b)
- Sir2 HDAC (EC 2.3.1.48): PF3D7_0416400 (histone acetyltransferase, putative)
- Sir2 HDAC: PF3D7_0711400 (histone deacetylase complex subunit SAP18, putative)
- Sir2 HDAC (EC 3.5.1.98): PF3D7_0925700 (histone deacetylase 1); PF3D7_1008000 (histone deacetylase 2); PF3D7_1328800 (transcriptional regulatory protein sir2a); PF3D7_1472200 (histone deacetylase, putative)
